ykoK regulon
Lactobacillus acidophilus NCFM, RegPrecise 3

Biological process: Magnesium homeostasis
Effector: Magnesium ion, (Mg2+)
Regulator family: RF00380
Regulog: ykoK - Lactobacillaceae
Regulator type: RNA regulatory element
Size: 1 genes in 1 operons
Method: comparative genomics reconstruction; positions are relative to the first gene's start codon

Regulated operons:
Operon mgtB
  Element: ATAAAAACTGTTAGG... at -245 (score 123.8)
  mgtB (LBA0212): Mg(2+) transport ATPase, P-type 2
